Organism: Granulibacter bethesdensis (strain ATCC BAA-1260 / CGDNIH1)

Sub-pathway: protein N(6)-(lipoyl)lysine from octanoyl-[acyl-carrier-protein]
Step 2 of 2: Lipoyl synthase, gene lipA (GbCGDNIH1_1188), UniProt Q0BSW6, EC 2.8.1.8
  [[Fe-S] cluster scaffold protein carrying a second [4Fe-4S](2+) cluster] + N(6)-octanoyl-L-lysyl-[protein] + 2 oxidized [2Fe-2S]-[ferredoxin] + 2 S-adenosyl-L-methionine + 4 H(+) = [[Fe-S] cluster scaffold protein] + N(6)-[(R)-dihydrolipoyl]-L-lysyl-[protein] + 4 Fe(3+) + 2 hydrogen sulfide + 2 5'-deoxyadenosine + 2 L-methionine + 2 reduced [2Fe-2S]-[ferredoxin] [RHEA:16585]
  Cofactors: [4Fe-4S] cluster
  Location: Cytoplasm
  Function: Catalyzes the radical-mediated insertion of two sulfur atoms into the C-6 and C-8 positions of the octanoyl moiety bound to the lipoyl domains of lipoate-dependent enzymes, thereby converting the octanoylated domains into lipoylated derivatives.
  Evidence for the pathway: by sequence model

Pathway: protein lipoylation via endogenous pathway (protein modification) in Granulibacter bethesdensis (strain ATCC BAA-1260 / CGDNIH1).
